MNXR133638: reaction in the MetaNetX namespace

Reaction: Unknown (MNXM1104963) + NADP(+) (MNXM5) = 1-phenyl-1,2-propanedione (MNXM4241) + NADPH (MNXM738702)
Not balanced or not checked.
Compounds:
- Unknown (MNXM1104963; sabiorkM:7)
- NADP(+) (MNXM5; chebi:58349), C21H25N7O17P3, charge -3, SMILES NC(=O)C1=CC=C[N+]([C@@H]2O[C@H](COP(=O)([O-])OP(=O)([O-])OC[C@H]3O[C@@H](N4C=NC5=C4N=CN=C5N)[C@H](OP(=O)([O-])[O-])[C@@H]3O)[C@@H](O)[C@H]2O)=C1
- 1-phenyl-1,2-propanedione (MNXM4241; chebi:63552), C9H8O2, charge 0, SMILES CC(=O)C(=O)C1=CC=CC=C1
- NADPH (MNXM738702; chebi:57783), C21H26N7O17P3, charge -4, SMILES NC(=O)C1=CN([C@@H]2O[C@H](COP(=O)([O-])OP(=O)([O-])OC[C@H]3O[C@@H](N4C=NC5=C4N=CN=C5N)[C@H](OP(=O)([O-])[O-])[C@@H]3O)[C@@H](O)[C@H]2O)C=CC1
EC numbers: 1.1.1; 1.1.1.10 (L-xylulose reductase); 1.1.1.153 (sepiapterin reductase (L-erythro-7,8-dihydrobiopterin forming)); 1.1.1.50 (3alpha-hydroxysteroid 3-dehydrogenase (Si-specific)); 1.3.1.20 (trans-1,2-dihydrobenzene-1,2-diol dehydrogenase)

The same reaction in each source database:
- SABIO-RK 8030: H+ + NADPH + 1-Phenyl-1,2-propanedione = Unknown + NADP+
